Neurog2 (MGI:MGI:109619)
GO-CAM causal activity model. Organism: Mus musculus.

Annotated activities:
- Neurog2 acts causally upstream of or within positive regulation of transcription by RNA polymerase II (input Ascl1) [PMID 16410412]
- Neurog2 acts causally upstream of or within cell fate commitment (occurs in cerebral cortex) [PMID 15229646]
- Neurog2 acts causally upstream of or within axon guidance (occurs in thalamus) [PMID 12895419]
- Neurog2 acts causally upstream of or within cell maturation [PMID 16766700]
- Neurog2 acts causally upstream of or within axon guidance (occurs in forebrain) [PMID 15328020]
- Neurog2 acts causally upstream of or within neuron differentiation (occurs in midbrain lateral wall; results in acquisition of features of dopaminergic neuron) [PMID 16396906]
- Neurog2 acts causally upstream of or within positive regulation of transcription by RNA polymerase II (input Mnx1) [PMID 15655114]
- Neurog2 acts causally upstream of or within forebrain development (results in development of forebrain) [PMID 15328020]
- Neurog2 acts causally upstream of or within positive regulation of transcription by RNA polymerase II [PMID 16648472]
- Neurog2 acts causally upstream of or within neurogenesis [PMID 19050759]
- Neurog2 acts causally upstream of or within positive regulation of transcription by RNA polymerase II (input Tubb3) [PMID 23434913]
- Neurog2 acts causally upstream of or within neuron migration (occurs in midbrain marginal layer; results in movement of dopaminergic neuron) [PMID 16396906]
- Neurog2 acts causally upstream of or within central nervous system neuron development [PMID 16410412]
- Neurog2 acts causally upstream of or within central nervous system neuron development (results in development of midbrain) [PMID 16410412]
- Neurog2 acts causally upstream of or within positive regulation of transcription by RNA polymerase II (input Scrt1) [PMID 23434913]
- Neurog2 acts causally upstream of or within positive regulation of transcription by RNA polymerase II (input Scrt2) [PMID 23434913]
- Neurog2 acts causally upstream of or within positive regulation of neuron differentiation [PMID 18579678]
- Neurog2 acts causally upstream of or within axon guidance (occurs in cerebral cortex) [PMID 12895419]
- Neurog2 has protein binding; input Olig2 [PMID 15655114]
- Neurog2 has sequence-specific DNA binding; input Dll1 [PMID 17141158]
Other statements:
- Neurog2 (located in nucleus) [PMID 19409883]